A KEGG ortholog group

Diseases:
Cataract (H01202)

Functional classification:
KEGG Orthology (KO) > Brite Hierarchies > Protein families: signaling and cellular processes > Cytoskeleton proteins
Cytoskeleton proteins > Eukaryotic cytoskeleton proteins > Intermediate filaments > Intermediate filaments > Others

This ortholog is phakinin.
KEGG ortholog K10379
Symbol: BFSP2

Genes in model organisms:
Homo sapiens (human): BFSP2
Mus musculus (house mouse): Bfsp2
Rattus norvegicus (rat): Bfsp2
Danio rerio (zebrafish): bfsp2

References:
Sandilands A et al. Knockout of the intermediate filament protein CP49 destabilises the lens fibre cell cytoskeleton and decreases lens optical quality, but does not induce cataract. Exp Eye Res 76:385-91 (2003) doi:10.1016/S0014-4835(02)00330-5
